MNXR197291: sterol 24-C-methyltransferase

Reaction: S-adenosyl-L-homocysteine (MNXM1102167) + H(+) (MNXM1) + eburicol (MNXM726256) = (S)-S-adenosyl-L-methionine (MNXM1363766) + lanosterol (MNXM736942)
Mass and charge balanced.
Compounds:
- S-adenosyl-L-homocysteine (MNXM1102167; chebi:57856), C14H20N6O5S, charge 0, SMILES NC1=NC=NC2=C1N=CN2[C@@H]1O[C@H](CSCC[C@H]([NH3+])C(=O)[O-])[C@@H](O)[C@H]1O
- H(+) (MNXM1; mnx:PROTON), H, charge 1, SMILES [H+]
- eburicol (MNXM726256; chebi:70315), C31H52O, charge 0, SMILES C=C(CC[C@@H](C)[C@H]1CC[C@@]2(C)C3=C(CC[C@]12C)[C@@]1(C)CC[C@H](O)C(C)(C)[C@@H]1CC3)C(C)C
- (S)-S-adenosyl-L-methionine (MNXM1363766; chebi:142094), C15H23N6O5S, charge 1, SMILES C[S@@+](CC[C@H]([NH3+])C(=O)[O-])C[C@H]1O[C@@H](N2C=NC3=C2N=CN=C3N)[C@H](O)[C@@H]1O
- lanosterol (MNXM736942; chebi:16521), C30H50O, charge 0, SMILES CC(C)=CCC[C@@H](C)[C@H]1CC[C@@]2(C)C3=C(CC[C@]12C)[C@@]1(C)CC[C@H](O)C(C)(C)[C@@H]1CC3
EC numbers: 2.1.1.41 (sterol 24-C-methyltransferase)

The same reaction in each source database:
- SABIO-RK 12323: S-Adenosyl-L-methionine + Lanosterol = S-Adenosyl-L-homocysteine + 24-Methylene-24,25-dihydrolanosterol
